HDL-mediated lipid transport
Signed pathway graph from Reactome. Organism: Homo sapiens.

- ATP activates or gives rise to (+) phospholipids; Cholesterol; phosphate; ADP
- LCAT is released or formed from LCAT:spherical HDL complex, LCAT:discoidal HDL complex
- ABCG1 dimer activates or gives rise to (+) ADP
- albumin:2-lysophosphatidylcholine complex is a complex of ALB, 1-Acylglycero-3-phosphocholine
- BMP1:Zn++ activates or gives rise to (+) APOA1
- alpha2-macroglobulin inhibits (-) APOA1
- APOA1 activates or gives rise to (+) APOA1
- apoA-I:CUBN:AMN complex is a complex of CUBN:AMN complex, APOA1
- ABCA1:apoA-I complex is a complex of APOA1, ABCA1 tetramer
- ABCA1:apoA-I complex activates or gives rise to (+) ADP
- Cholesterol is released or formed from spherical HDL:SR-BI complex
- Cholesterol activates or gives rise to (+) pre-beta HDL; Cholesterol; phosphate; ADP
- phospholipids is released or formed from spherical HDL:SR-BI complex
- phospholipids activates or gives rise to (+) phosphate; phospholipids; ADP; pre-beta HDL
- spherical HDL is a complex of LCAT:spherical HDL complex
- CETP:spherical HDL:torcetrapib complex is a complex of torcetrapib, spherical HDL, CETP:triacylglycerol complex
- spherical HDL:SR-BI complex is a complex of SCARB1, spherical HDL
- triacylglycerols is released or formed from spherical HDL:SR-BI complex
- cholesterol esters is released or formed from spherical HDL:SR-BI complex
- pre-beta HDL is a complex of phospholipids, Cholesterol, APOA1, spherical HDL:SR-BI complex, LCAT:discoidal HDL complex
- pre-beta HDL activates or gives rise to (+) pre-beta HDL; spherical HDL
- SCARB1 is released or formed from spherical HDL:SR-BI complex

Genes (10): ABCA1, ABCG1, ALB, AMN, APOA1, BMP1, CETP, CUBN, LCAT, SCARB1